Enzyme class EC 1.99.-.-: Oxidoreductases > Other enzymes using O2 as oxidant

Members:

- EC 1.99.1.-: Hydroxylases
- EC 1.99.2.-: Oxygenases
